Category: Dystonia
Organism: Homo sapiens
Source: DisGeNet, disease

Members (18):
- ACTB, ANO3, ATP1A3, CACNA1B, CHRNA4, CIZ1, COL6A3, CYP2D6, GCH1, GNAL, KMT2B, PRKRA, SCP2, SERAC1, SLC30A10, TH, THAP1, TOR1A